Equation: (2E,6E)-farnesyl diphosphate + ATP = (2E,6E)-farnesyl triphosphate + ADP
Left side:
- (2E,6E)-farnesyl diphosphate [2-trans,6-trans-farnesyl diphosphate(3−)]: CHEBI:175763; formula C15H25O7P2, charge -3; SMILES CC(C)=CCC/C(C)=C/CC/C(C)=C/COP(=O)([O-])OP(=O)([O-])[O-]
- ATP [ATP(4−)]: CHEBI:30616; formula C10H12N5O13P3, charge -4; SMILES Nc1ncnc2c1ncn2[C@@H]1O[C@H](COP(=O)([O-])OP(=O)([O-])OP(=O)([O-])[O-])[C@@H](O)[C@H]1O
Right side:
- (2E,6E)-farnesyl triphosphate [farnesyl triphosphate(4−)]: CHEBI:61563; formula C15H25O10P3, charge -4; SMILES CC(C)=CCC/C(C)=C/CC/C(C)=C/COP(=O)([O-])OP(=O)([O-])OP(=O)([O-])[O-]
- ADP [ADP(3−)]: CHEBI:456216; formula C10H12N5O10P2, charge -3; SMILES Nc1ncnc2c1ncn2[C@@H]1O[C@H](COP(=O)([O-])OP(=O)([O-])[O-])[C@@H](O)[C@H]1O
Reaction SMILES (left to right): CC(C)=CCC/C(C)=C/CC/C(C)=C/COP(=O)([O-])OP(=O)([O-])[O-].NC1=NC=NC2=C1N=CN2[C@@H]1O[C@H](COP(=O)([O-])OP(=O)([O-])OP(=O)([O-])[O-])[C@@H](O)[C@H]1O>>CC(C)=CCC/C(C)=C/CC/C(C)=C/COP(=O)([O-])OP(=O)([O-])OP(=O)([O-])[O-].NC1=NC=NC2=C1N=CN2[C@@H]1O[C@H](COP(=O)([O-])OP(=O)([O-])[O-])[C@@H](O)[C@H]1O
Status: approved, chemically balanced.

Enzymes curated in Swiss-Prot (6 proteins, 6 organisms):
- Homo sapiens (Human): NME1 (P15531; physiological direction left-to-right; experimental; PMID:10952986)
- Rattus norvegicus (Rat): Nme1 (Q05982; physiological direction left-to-right; experimental; PMID:10952986)
- Bos taurus (Bovine): NME1 (P52175; physiological direction left-to-right; by similarity)
- Canis lupus familiaris (Dog) (Canis familiaris): NME1 (Q50KA9; physiological direction left-to-right; by similarity)
- Mus musculus (Mouse): Nme1 (P15532; physiological direction left-to-right; by similarity)
- Pongo abelii (Sumatran orangutan) (Pongo pygmaeus abelii): NME1 (Q5RC56; physiological direction left-to-right; by similarity)

Literature: PMID:10952986, PMID:4423368

Enzyme classification: EC 2.7.4.18, farnesyl-diphosphate kinase
Gene Ontology function: GO:0047887 farnesyl diphosphate kinase activity
Cross-references: MetaCyc FARNESYL-DIPHOSPHATE-KINASE-RXN; KEGG R02303
Rhea entry RHEA:21544.
